Pathway figure: An SBGN process diagram (A) and a molecular interaction map (B) of a signaling pathway triggered by ligand binding to EGFR molecules
Paper: Circuit diagrams for biological networks. Kurt W Kohn, et al. Mol Syst Biol. 2006;2:2006.0002-2006.0002. PMC1681476, F1
Automatic matches of the figure's words to Homo sapiens gene names (unchecked): EGF, EGFR, SHE, GRB2, PDK1

Caption: An SBGN process diagram (A) and a molecular interaction map (B) of a signaling pathway triggered by ligand binding to EGFR molecules. Both diagrams depict ligand-activated phosphorylation and dimerization of EGFR, followed by a phosphorylation cascade involving membrane-bound and cytoplasmic kinases. Phosphorylated kinases (ERK, Rsk2) can transport to the nucleus, where they may activate transcription via the phosphorylation of nuclear transcription factors (myc and CREB). Panel A depicts this pathway as a process diagram (for symbols, see ; ); panel B depicts the same pathway as a molecular interaction map (for symbols, see , ; ).
